Pathway figure: Representative IDTs with the THP ring shown in blue. (B) The biosynthetic pathway for paxilline
Paper: An overlooked cyclase plays a central role in the biosynthesis of indole diterpenes†. Rosannah C. Cameron, et al. Chem Sci. 2025 Apr 25;16(21). PMC12038925, F1

Caption: (A) Representative IDTs with the THP ring shown in blue. (B) The biosynthetic pathway for paxilline
